One subsystem of OptFlux repository model iFap484, a genome-scale metabolic model of Faecalibacterium prausnitzii: 12 reactions and 5 genes.

1. ammonia reversible transport (periplasm)
   Ammonium_H3N [extraorganism] <=> Ammonium_H3N [cytosol]
   Genes: FAEPRAA2165_02660

2. phosphate transport via ABC system (uptake, periplasm), EC 3.6.3.27
   ATP_C10H16N5O13P3 [cytosol] + H2O_H2O [cytosol] + Phosphate_H3O4P [extraorganism] => ADP_C10H15N5O10P2 [cytosol] + H+ [cytosol] + 2 Phosphate_H3O4P [cytosol]
   Genes: FAEPRAA2165_00102 and FAEPRAA2165_00100 and FAEPRAA2165_00099 and FAEPRAA2165_00098

3. H2O transport via diffusion (periplasm)
   H2O_H2O [cytosol] <=> H2O_H2O [extraorganism]

4. acetate reversible transport via proton symport (periplasm)
   Acetate_C2H4O2 [extraorganism] => Acetate_C2H4O2 [cytosol]

5. CO2 transporter via diffusion (periplasm)
   CO2_CO2 [extraorganism] <=> CO2_CO2 [cytosol]

6. Butyrate
   H+ [cytosol] + Butyrate_C4H8O2 [cytosol] => H+ [extraorganism] + Butyrate_C4H8O2 [extraorganism]

7. L-lactate reversible transport via proton symport (periplasm)
   H+ [extraorganism] + L-Lactate_C3H5O3 [extraorganism] <=> H+ [cytosol] + L-Lactate_C3H5O3 [cytosol]

8. succinate transport out via proton antiport (periplasm)
   Succinate_C4H6O4 [cytosol] => Succinate_C4H6O4 [extraorganism]

9. formate transport via diffusion (cytoplasm to periplasm)
   H+ [cytosol] + Formate_CH2O2 [cytosol] => H+ [extraorganism] + Formate_CH2O2 [extraorganism]

10. EXGlucoaldehyde_e
   Glycolaldehyde_C2H4O2 [cytosol] <=> Glycolaldehyde_C2H4O2 [extraorganism]

11. h2s transport via diffusion (extracellular to periplasm)
   Hydrogen sulfide_H2S [extraorganism] <=> Hydrogen sulfide_H2S [cytosol]

Boundary reactions, extraorganism, both ways: H+.

Subsystem: Transporter